Curated chemical-gene interactions, Comparative Toxicogenomics Database
Organism: Phalacrocorax carbo

The compound analog results in decreased expression of mRNA:
- GPX3 (PMID 16509360)

Compound: Hexachlorocyclohexane (MeSH D001556)
